phosphatidylethanolamine/phosphatidyl-N-methylethanolamine N-methyltransferase
KEGG ortholog K00570
Symbol: pmtA
EC: 2.1.1.17, 2.1.1.71

Reactions catalysed
S-Adenosyl-L-methionine + Phosphatidyl-N-dimethylethanolamine <=> S-Adenosyl-L-homocysteine + Phosphatidylcholine (R01320)
S-Adenosyl-L-methionine + Phosphatidylethanolamine <=> S-Adenosyl-L-homocysteine + Phosphatidyl-N-methylethanolamine (R02056)
S-Adenosyl-L-methionine + Phosphatidyl-N-methylethanolamine <=> S-Adenosyl-L-homocysteine + Phosphatidyl-N-dimethylethanolamine (R03424)

Pathways
Glycerophospholipid metabolism (map00564)
Metabolic pathways (map01100)
Biosynthesis of secondary metabolites (map01110)

Modules
Phosphatidylcholine (PC) biosynthesis, PE => PC (M00091)

Functional classification
Enzymes > 2. Transferases > 2.1  Transferring one-carbon groups > 2.1.1  Methyltransferases > 2.1.1.17  phosphatidylethanolamine N-methyltransferase
Enzymes > 2. Transferases > 2.1  Transferring one-carbon groups > 2.1.1  Methyltransferases > 2.1.1.71  phosphatidyl-N-methylethanolamine N-methyltransferase

Cross-references
COG: COG3963
GO: 0004608 0000773 0080101

References
Klusener S et al. Expression and physiological relevance of Agrobacterium tumefaciens phosphatidylcholine biosynthesis genes. J Bacteriol 191:365-74 (2009) doi:10.1128/JB.01183-08
Hacker S et al. Global consequences of phosphatidylcholine reduction in Bradyrhizobium japonicum. Mol Genet Genomics 280:59-72 (2008) doi:10.1007/s00438-008-0345-2
